# Megalencephaly-polymicrogyria-polydactyly-hydrocephalus syndrome
KEGG disease H01885
Also called: MPPH syndrome
Category: Congenital malformation

Megalencephaly-polymicrogyria-polydactyly-hydrocephalus syndrome (MPPH) is rare overgrowth disorder. MCAP and MPPH show very similar symptoms; the main symptoms are progressive megalencephaly, polymicrogyria, capillary malformations, syndactyly, and connective tissue dysplasia in the former, and progressive megalencephaly, polymicrogyria, and polydactyly in the latter. Polydactyly in MPPH seems to be a variable feature presenting with varied severity in both upper and lower limbs. MCAP and MPPH have been shown to result from gain-of-function mutations in the mTOR-pathway.

Genes:
- (MPPH1) PIK3R2 (phosphoinositide-3-kinase regulatory subunit 2)
- (MPPH2) AKT3 (AKT serine/threonine kinase 3)
- (MPPH3) CCND2 (cyclin D2)

Pathways:
- PI3K-Akt signaling pathway (hsa04151)

Networks:
- PI3K signaling (nt06530)

Classification:
- Human diseases in ICD-11 classification > 20 Developmental anomalies > Multiple developmental anomalies or syndromes > LD2C  Overgrowth syndromes
- Pathway-based classification of diseases > Signal transduction > nt06530  PI3K signaling

Cross-references:
- ICD-11: LD2C
- MeSH: C566381
- OMIM: 603387 615937 615938

References:
- Moore CA et al. Macrocephaly-cutis marmorata telangiectatica congenita: a distinct disorder with developmental delay and connective tissue abnormalities. PMID:9129744
- Mirzaa G et al. Megalencephaly and perisylvian polymicrogyria with postaxial polydactyly and hydrocephalus: a rare brain malformation syndrome associated with mental retardation and seizures. Neuropediatrics 35:353-9 (2004) doi:10.1055/s-2004-830497
- Akgumus G et al. Overgrowth Syndromes Caused by Somatic Variants in the Phosphatidylinositol 3-Kinase/AKT/Mammalian Target of Rapamycin Pathway. J Mol Diagn 19:487-497 (2017) doi:10.1016/j.jmoldx.2017.04.001
- Zamora TG and Roberts KD. Four-year follow-up of megalencephaly, polymicrogyria, postaxial polydactyly and hydrocephalus (MPPH) syndrome. BMJ Case Rep 2013:bcr2012007826 (2013) doi:10.1136/bcr-2012-007826
- Negishi Y et al. A combination of genetic and biochemical analyses for the diagnosis of PI3K-AKT-mTOR pathway-associated megalencephaly. BMC Med Genet 18:4 (2017) doi:10.1186/s12881-016-0363-6
- Mirzaa GM et al. Megalencephaly-capillary malformation (MCAP) and megalencephaly-polydactyly-polymicrogyria-hydrocephalus (MPPH) syndromes: two closely related disorders of brain overgrowth and abnormal brain and body morphogenesis. Am J Med Genet A 158A:269-91 (2012) doi:10.1002/ajmg.a.34402
- Riviere JB et al. De novo germline and postzygotic mutations in AKT3, PIK3R2 and PIK3CA cause a spectrum of related megalencephaly syndromes. Nat Genet 44:934-40 (2012) doi:10.1038/ng.2331
- Mirzaa GM et al. De novo CCND2 mutations leading to stabilization of cyclin D2 cause megalencephaly-polymicrogyria-polydactyly-hydrocephalus syndrome. Nat Genet 46:510-5 (2014) doi:10.1038/ng.2948
